Organism: Homo sapiens

Regulation collected from pathway and interaction resources:
Signalling regulators without a cited paper, each acts on [this gene product]: ACVR1, BMPR1B, TGFBR1 [PhosphoPoint]
AR (Androgen receptor) regulates transcription of [this gene product] [HTRIdb; PMID 20610535]

Intercellular roles and location: intracellular

Target: NAA20
Identifier: P61599
Protein name: N-alpha-acetyltransferase 20